Pyridalyl
KEGG compound C18484

## Properties
* Formula: C18H14Cl4F3NO3
* Exact mass: 488.968
* Mol weight: 491.1159

## Classification
* Pesticides > Pesticides > Insecticides > Others

## Cross-references
* CAS: 179101-81-6
* PubChem: 124489158
* ChEBI: 38887
